Vacuolar protein sorting-associated protein 4A (gene VPS4A, UniProt Q9UN37, HMDBP12005, locus 16q22.1); also called Protein SKD2, VPS4-1, hVPS4

Organism: Homo sapiens
EC: 3.6.4.6
Specific function: Involved in late steps of the endosomal multivesicular bodies (MVB) pathway. Recognizes membrane-associated ESCRT-III assemblies and catalyzes their disassembly, possibly in combination with membrane fission. Redistributes the ESCRT-III components to the cytoplasm for further rounds of MVB sorting. MVBs contain intraluminal vesicles (ILVs) that are generated by invagination and scission from the limiting membrane of the endosome and mostly are delivered to lysosomes enabling degradation of membrane proteins, such as stimulated growth factor receptors, lysosomal enzymes and lipids. In conjunction with the ESCRT machinery also appears to function in topologically equivalent membrane fission events, such as the terminal stages of cytokinesis and enveloped virus budding (HIV-1 and other lentiviruses). Involved in cytokinesis.

Associated metabolites
Adenosine triphosphate; Water; ADP; Phosphate

Pathways
Endocytosis (map04144)

Gene Ontology
Biological process: protein transport; vesicle-mediated transport; endosomal transport; cytokinesis; cell cycle; cellular membrane organization
Cellular component: perinuclear region of cytoplasm; late endosome membrane; midbody; cytosol
Molecular function: ATPase activity, coupled; ATP binding